Atxn3 (MGI:MGI:1099442)
Organism: Mus musculus
Type: Gene Ontology causal activity model

Annotated activities:
- Atxn3 acts causally upstream of or within cellular response to heat (occurs in fibroblast) [PMID 19843543]
- Atxn3 acts causally upstream of or within intermediate filament cytoskeleton organization [GO_REF:0000008]
- Atxn3 acts causally upstream of or within ubiquitin-dependent protein catabolic process (occurs in testis) [PMID 17764659]
- Atxn3 acts causally upstream of or within ubiquitin-dependent protein catabolic process (occurs in brain) [PMID 17764659]
- Atxn3 acts causally upstream of or within actin cytoskeleton organization [GO_REF:0000008]
- Atxn3 acts causally upstream of or within regulation of cell-substrate adhesion [PMID 20637808]
- Atxn3 acts causally upstream of or within exploration behavior [PMID 17764659]
- Atxn3 acts causally upstream of or within microtubule cytoskeleton organization [GO_REF:0000008]
- Atxn3 has protein binding; input Vcp; occurs in brain [PMID 16525503]
Other statements:
- Atxn3 (located in cytoplasm (part of brain)) [PMID 17626202]
- Atxn3 (located in cytoplasm (part of fibroblast)) [PMID 19843543]
- Atxn3 (located in cytoplasm) [PMID 18353661]
- Atxn3 (located in mitochondrial matrix) [PMID 18353661]
- Atxn3 (located in mitochondrial membrane) [PMID 18353661]
- Atxn3 (located in nuclear inclusion body (part of neuron; part of brain)) [PMID 17626202]
- Atxn3 (located in nucleus (part of fibroblast)) [PMID 19843543]
- Atxn3 (located in nucleus) [PMID 18353661]